Category: NAD(P)-dependent epimerase/dehydratase
Organism: Homo sapiens
Source: UniProt family, family

Members (7):
- GALE, GFUS, GMDS, SDR39U1, TDH, TGDS, UXS1